MNXR156699: Exchange of ArgSerSer

Reaction: Arginyl-Seryl-Serine (MNXM744634) [side 1] = Arginyl-Seryl-Serine (MNXM744634) [side 2]
Mass and charge balanced. Transport between compartments.
Compounds:
- Arginyl-Seryl-Serine (MNXM744634; biggM:argserser), C12H25N6O6, charge 1, SMILES NC(=[NH2+])NCCC[C@@H](N)C(=O)N[C@@H](CO)C(=O)N[C@H](CO)C(=O)O

The same reaction in each source database:
- BiGG EX_argserser_e (Exchange of ArgSerSer): Arginyl-Seryl-Serine [model boundary] = Arginyl-Seryl-Serine [extracellular]
